# Jak2 (Janus kinase 2)

Organism: Rattus norvegicus
Source: PhosphoSitePlus kinase-substrate dataset
Notation: residue and position, then seven residues on each side, with modifiable residues in lower case

Substrates (4):
- Ghr (growth hormone receptor): Y338 DNyKPDFyNDDSWVE in GHBP (in vitro); Y333 ILGIHDNyKPDFyND in GHBP (in vitro)
- Sh2b1 (SH2B adaptor protein 1): Y439 DRLSQGAyGGLSDRP (in vivo and in vitro, mouse kinase); Y494 VHPLSTPyPPLDTPE (in vivo and in vitro, mouse kinase)
- Stat5a (signal transducer and activator of transcription 5A): Y694 LAKAVDGyVKPQIKQ (in vivo)
- Stat5b (signal transducer and activator of transcription 5B): Y699 TAKAADGyVKPQIKQ (in vivo, mouse kinase); Y699 TAKAADGyVKPQIKQ (in vivo)
